MNXR195414: Palmitoyl-CoA:retinol O-acyltransferase (trans-retinol)

Reaction: hexadecanoyl-CoA + all-trans-retinol = All-trans-Retinyl palmitate + CoA
Mass and charge balanced.
EC numbers: 2.3.1.76 (retinol O-fatty-acyltransferase)

The same reaction in each source database:
- BiGG TRETINOLPMTACT (Palmitoyl-CoA:retinol O-acyltransferase (trans-retinol)): Coenzyme A + All-trans-Retinyl palmitate = Palmitoyl-CoA (n-C16:0CoA) + All-trans-Retinol
